FDPSP8 (Homo sapiens): relations recorded in Comparative Toxicogenomics Database

FDPSP8 is affected by aristolochic acid A [PMID 33212167].